MNXR161229: Phospholipid: diacylglycerol acyltransferase (16:1(9Z)/20:5(5Z,8Z,11Z,14Z,17Z)/20:4(5Z,8Z,11Z,14Z))

Reaction: 1,2-Diacyl-sn-glycerol(16:1(9Z)/20:5(5Z,8Z,11Z,14Z,17Z)) + Phosphatidylcholine(16:0/20:4(5Z,8Z,11Z,14Z)) = 1-16:0-2-lysophosphatidylcholine + Triacylglycerol (16:1(9Z)/20:5(5Z,8Z,11Z,14Z,17Z)/20:4(5Z,8Z,11Z,14Z))
Not balanced or not checked.

The same reaction in each source database:
- BiGG PLDAGAT_HDE_EPA_ARA_PC_2_c (Phospholipid: diacylglycerol acyltransferase (16:1(9Z)/20:5(5Z,8Z,11Z,14Z,17Z)/20:4(5Z,8Z,11Z,14Z))): 1-16:0-2-lysophosphatidylcholine + Triacylglycerol (16:1(9Z)/20:5(5Z,8Z,11Z,14Z,17Z)/20:4(5Z,8Z,11Z,14Z)) = 1,2-Diacyl-sn-glycerol(16:1(9Z)/20:5(5Z,8Z,11Z,14Z,17Z)) + Phosphatidylcholine(16:0/20:4(5Z,8Z,11Z,14Z))
